sodium arsenite (part 66 of 66)
Homo sapiens, Comparative Toxicogenomics Database, MeSH C017947

- sodium arsenite results in increased xanthine biosynthetic process, in Keratinocytes, Cell Line (PMID 29207610)
- sodium arsenite results in decreased xenobiotic catabolic process, in Keratinocytes, Cell Line (PMID 26535918)
- [sodium arsenite results in decreased xenobiotic catabolic process] which results in increased abundance of 6-formylindolo(3,2-b)carbazole, in Keratinocytes, Cell Line (PMID 26535918)
- Lipopolysaccharides promotes the reaction [[sodium arsenite results in increased export of FluoZin-3] which results in decreased zinc ion import across plasma membrane], in THP-1 Cells (PMID 30635848)
- Lipopolysaccharides promotes the reaction [Zinc deficiency promotes the reaction [[sodium arsenite results in increased export of FluoZin-3] which results in decreased zinc ion import across plasma membrane]], in THP-1 Cells (PMID 30635848)
- [sodium arsenite results in increased export of FluoZin-3] which results in decreased zinc ion import across plasma membrane, in THP-1 Cells (PMID 30635848)
- Zinc deficiency promotes the reaction [[sodium arsenite results in increased export of FluoZin-3] which results in decreased zinc ion import across plasma membrane], in THP-1 Cells (PMID 30635848)
